Cystathionine
KEGG compound C00542

Properties
Formula: C7H14N2O4S
Exact mass: 222.0674
Mol weight: 222.26

Reactions
L-Serine + L-Homocysteine <=> Cystathionine + H2O (R01289, EC 4.2.1.22)
Cystathionine + Succinate <=> O-Succinyl-L-homoserine + L-Cysteine (R02508, EC 2.5.1.48)

Cross-references
CAS: 535-34-2
PubChem: 3823
ChEBI: 165853 17755 23505
J-GLOBAL: J410.855H
